Pathway figure: Ligand-dependent activation of the Hh pathway
Paper: Hedgehog signaling in myofibroblasts directly promotes prostate tumor cell growth. Maribella Domenech, et al. Integr Biol (Camb). ;4(2):142-152. PMC3335396, Fig. 1
Automatic matches of the figure's words to Homo sapiens gene names (unchecked): SHH, SMO, PTCH1, GLI1

Caption: Ligand-dependent activation of the Hh pathway. In the absence of ligand, Ptch1 inhibits SMO activity. This inhibition leads to transcriptional repression mediated by Gli3 (GLI3-R). In the presence of ligand, SHH binds to Ptch1, this relieves the repression of Ptch1 on SMO. Activation of SMO removes transcriptional repression imparted by GLI3-R allowing transcription of Hh target genes (e.g. Ptch1 and Gli1) by the transcriptional activators GLI2-A and Gli1.
